phenyl-N-methyl-N-benzylcarbamate
Gallus gallus, Comparative Toxicogenomics Database, MeSH C068323

Phenyl-N-methyl-N-benzylcarbamate results in decreased activity of protein:
- PNPLA6 (PMID 1316117)
